Synthesis: reactions of human microbiome metabolites

Source: MiMeDB, the Microbial Metabolites Database

Reactions (main precursor => main product)
Sphinganine => Dihydroceramide; enzyme: Ceramide synthase LAC1; found in 1 microbe; source PathBank
Uridine diphosphate glucose => Amylose; enzyme: Glycogen [starch] synthase isoform 2; found in 1 microbe; source PathBank
Glycogen => Glycogen; enzyme: Glycogen [starch] synthase isoform 1; found in 1 microbe; source PathBank
Uridine 5'-diphosphate => 1,3-beta-D-Glucan; enzyme: 1,3-beta-glucan synthase component FKS1; found in 1 microbe
Acetoacetyl-CoA => 3-Hydroxy-3-methylglutaryl-CoA; enzyme: Hydroxymethylglutaryl-CoA synthase; found in 1 microbe
Dimethylallylpyrophosphate => Geranyl-PP; enzyme: Farnesyl pyrophosphate synthase; found in 1 microbe; source PathBank
Geranyl-PP => Farnesyl pyrophosphate; enzyme: Farnesyl pyrophosphate synthase; found in 1 microbe; source PathBank
Farnesyl pyrophosphate => squalene; enzyme: Squalene synthase ERG9; found in 1 microbe
Hydrogen sulfide => Acetic acid; enzyme: Putative mitochondrial cysteine synthase; found in 1 microbe, among them Saccharomyces cerevisiae; source PathBank
Farnesyl pyrophosphate => all-trans-Hexaprenyl diphosphate; enzyme: Hexaprenyl pyrophosphate synthase, mitochondrial; found in 1 microbe; source PathBank
Farnesyl pyrophosphate => di-trans, poly-cis-polyprenyl diphosphate (C80); enzyme: Dehydrodolichyl diphosphate synthase complex subunit RER2; found in 1 microbe; source PathBank
S-Adenosylmethionine => L-Methionine; enzyme: Lipoyl synthase, mitochondrial; found in 1 microbe; source PathBank
L-Glutamic acid => L-Glutamine; enzyme: Glutamine synthetase; found in 1 microbe, among them Saccharomyces cerevisiae; source PathBank
Oxoglutaric acid => L-Glutamic acid; enzyme: Glutamate synthase [NADH]; found in 1 microbe; source PathBank
Dimethylallylpyrophosphate => Geranyl-PP; enzyme: Farnesyl pyrophosphate synthase; found in 1 microbe
Glycerol 3-phosphate => Cytidine monophosphate; enzyme: CDP-diacylglycerol--glycerol-3-phosphate 3-phosphatidyltransferase; found in 1 microbe; source PathBank
PG(10:0/10:0) => Cytidine monophosphate; enzyme: Cardiolipin synthase (CMP-forming); found in 1 microbe; source PathBank
PG(10:0/10:0) => Cytidine monophosphate; enzyme: Cardiolipin synthase (CMP-forming); found in 1 microbe, among them Saccharomyces cerevisiae; source PathBank
PG(10:0/10:0) => Cytidine monophosphate; enzyme: Cardiolipin synthase (CMP-forming); found in 1 microbe
PG(16:0/14:0) => Glycerol; enzyme: Cardiolipin synthase A; found in 1 microbe; source PathBank
PE(14:0/16:0) => Ethanolamine; enzyme: Cardiolipin synthase C; found in 1 microbe, among them Escherichia coli; source PathBank
Glycerol 3-phosphate => Cytidine monophosphate; enzyme: CDP-diacylglycerol--glycerol-3-phosphate 3-phosphatidyltransferase; found in 1 microbe, among them Escherichia coli; source PathBank
PG(14:0/14:0) => Glycerol; enzyme: Cardiolipin synthase A; found in 1 microbe, among them Escherichia coli; source PathBank
PG(16:0/14:0) => Glycerol; enzyme: Cardiolipin synthase A; found in 1 microbe, among them Escherichia coli; source PathBank
PE(14:0/16:1(9Z)) => Ethanolamine; enzyme: Cardiolipin synthase C; found in 1 microbe, among them Escherichia coli; source PathBank